Candidate Homo sapiens genes, from OCR of the figure and alias matching: RHOA, VASP, ILK, PTEN, FYN, CRK, JUN, ELK1, SHE, GRB2, BAD

Caption: Part of the KEGG pathway “Focal adhesion”. Target genes of the ten differentially expressed miRNAs in mice infected with T. spiralis were enriched in the pathway “Focal adhesion” (red square).
Paper: Comparative expression profiles of host circulating miRNAs in response to Trichinella spiralis infection. Xiao Han Ma, et al. Vet Res. 2020;51:39. PMC7065375, F7
Pathway figure: Part of the KEGG pathway “Focal adhesion”
